NFKBIZ: pathway-derived functional interactions
Reactome functional interaction network. Organism: Homo sapiens.

- NFKBIZ is acted on by [expression control] MEF2A, NFKB1, STAT3.